Pathway figure: Summarized biosynthetic pathway for L-carnitine
Paper: Autism and carnitine: A possible link. Caroline Demarquoy, et al. World J Biol Chem. 2019 Jan 7;10(1):7-16. PMC6314880, F2

Caption: Summarized biosynthetic pathway for L-carnitine. The names of the enzymes are on the right part of the figure.
